Pathway: CTP biosynthesis via de novo pathway
Organism: Synechocystis sp. (strain ATCC 27184 / PCC 6803 / Kazusa)

Class: Pyrimidine metabolism

Sub-pathway: UDP from UMP (UMPK route)
Step 1 of 1: Uridylate kinase, gene pyrH (sll0144), UniProt P74457, EC 2.7.4.22
  UMP + ATP = UDP + ADP [RHEA:24400]
  Regulation: Allosterically activated by GTP. Inhibited by UTP.
  Location: Cytoplasm
  Function: Catalyzes the reversible phosphorylation of UMP to UDP.
  Evidence for the pathway: by sequence model

Sub-pathway: CTP from UDP
Step 2 of 2: CTP synthase, gene pyrG (sll1443), UniProt P74208, EC 6.3.4.2
  UTP + L-glutamine + ATP + H2O = CTP + L-glutamate + ADP + phosphate + 2 H(+) [RHEA:26426]
  L-glutamine + H2O = L-glutamate + NH4(+) [RHEA:15889]
  UTP + NH4(+) + ATP = CTP + ADP + phosphate + 2 H(+) [RHEA:16597]
  Regulation: Allosterically activated by GTP, when glutamine is the substrate; GTP has no effect on the reaction when ammonia is the substrate. The allosteric effector GTP functions by stabilizing the protein conformation that binds the tetrahedral intermediate(s) formed during glutamine hydrolysis. Inhibited by the product CTP, via allosteric rather than competitive inhibition.
  Function: Catalyzes the ATP-dependent amination of UTP to CTP with either L-glutamine or ammonia as the source of nitrogen. Regulates intracellular CTP levels through interactions with the four ribonucleotide triphosphates.
  Evidence for the pathway: by sequence model
